EC 1.13.11.12, linoleate 13S-lipoxygenase (SABIO-RK enzyme)
Other names: linoleate:oxygen 13-oxidoreductase; 13-lipoxidase; carotene oxidase; 13-lipoperoxidase; fat oxidase; 13-lipoxydase; lionoleate:O2 13-oxidoreductase
Class: Oxidoreductases > Acting on single donors with incorporation of molecular oxygen > With incorporation of two atoms of oxygen

Reactions measured:
- O2 + Linoleate <-> (9Z,11E)-(13S)-13-Hydroperoxyoctadeca-9,11-dienoate
- O2 + trans-Resveratrol <-> Unknown
- O2 + cis-Resveratrol <-> Unknown
- O2 + alpha-Linolenate <-> Hydroperoxylinolenic acid
- O2 + Arachidonate <-> Hydroperoxyarachidonic acid
- O2 + Linoleate <-> Hydroperoxylinoleic acid
- O2 + Linoleate <-> 13-HPODE
- O2 + Arachidonate <-> 15-HPETE